Relations of Homo sapiens MIR548AM in Comparative Toxicogenomics Database, through Pathway Commons

MIR548AM is affected by Lactic Acid [PMID 30851411]; chromium(6+) [PMID 35101437].